Ovarian cancer stem cells and macrophages reciprocally interact through the Wnt pathway to promote a pro-tumoral microenvironment
Ovarian cancer stem cells and macrophages reciprocally interact through the WNT pathway to promote pro-tumoral and malignant phenotypes in 3D engineered microenvironments. Shreya Raghavan, et al. J Immunother Cancer. 2019;7:190. PMC6642605, F7

Ovarian cancer stem cells and macrophages reciprocally interact through the Wnt pathway to promote a pro-tumoral microenvironment. Our data suggests that in hetero-spheroids, CSCs drive a CD206+ expressing macrophage phenotype, suggestive of pro-tumoral M2 activation through secretion of the immuno-suppressive cytokine IL-10, and through WNT ligands. We also observe that macrophage-derived WNT ligands, specifically WNT5B, and to some extent the pro-tumoral cytokine IL-6, drive an enrichment in ALDH+ cells within hetero-spheroids. Knockdown of macrophage WNT5B expression, or inhibiting downstream activation of IL-6 using Ruxolitinib or sc144, result in a significant loss of ALDH+ populations within hetero-spheroids. Importantly, we find that the Wnt pathway is involved bi-directionally in CSC-macrophage interactions, and can potentially be targeted to reduce stemness, chemoresistance, invasiveness and immunosuppression in ovarian cancer
